Pathway: AMP biosynthesis via salvage pathway
Organism: Cellvibrio japonicus (strain Ueda107) (Pseudomonas fluorescens subsp. cellulosa)

Class: Purine metabolism

Sub-pathway: AMP from ADP
Step 1 of 1: Adenylate kinase, gene adk (CJA_2084), UniProt B3PIE4, EC 2.7.4.3
  AMP + ATP = 2 ADP [RHEA:12973]
  Location: Cytoplasm
  Function: Catalyzes the reversible transfer of the terminal phosphate group between ATP and AMP. Plays an important role in cellular energy homeostasis and in adenine nucleotide metabolism.
  Evidence for the pathway: by sequence model
